Drug: Adalimumab (USAN/INN)
KEGG drug D02597
Also called: Adalimumab (genetical recombination) (JAN); Adalimumab (genetical recombination) [Adalimumab biosimilar 1] (JAN); Adalimumab (genetical recombination) [Adalimumab biosimilar 2] (JAN); Adalimumab (genetical recombination) [Adalimumab biosimilar 3] (JAN); Adalimumab (genetical recombination) [Adalimumab biosimilar 4] (JAN); Adalimumab-adaz; Adalimumab-adbm; Adalimumab-afzb; Adalimumab-atto; Adalimumab-bwwd; Adalimumab-fkjp; Adalimumab-aaty; Adalimumab-aacf; Adalimumab-aqvh; Adalimumab-ryvk; Humira (TN); Abrilada (TN); Amjevita (TN); Cyltezo (TN); Hadlima (TN); Hyrimoz (TN)

Properties:
- Type: Peptide Monoclonal antibody
- Sequence: (Heavy chain) EVQLVESGGG LVQPGRSLRL SCAASGFTFD DYAMHWVRQA PGKGLEWVSA ITWNSGHIDY ADSVEGRFTI SRDNAKNSLY LQMNSLRAED TAVYYCAKVS YLSTASSLDY WGQGTLVTVS SASTKGPSVF PLAPSSKSTS GGTAALGCLV KDYFPEPVTV SWNSGALTSG VHTFPAVLQS SGLYSLSSVV TVPSSSLGTQ TYICNVNHKP SNTKVDKKVE PKSCDKTHTC PPCPAPELLG GPSVFLFPPK PKDTLMISRT PEVTCVVVDV SHEDPEVKFN WYVDGVEVHN AKTKPREEQY NSTYRVVSVL TVLHQDWLNG KEYKCKVSNK ALPAPIEKTI SKAKGQPREP QVYTLPPSRD ELTKNQVSLT CLVKGFYPSD IAVEWESNGQ PENNYKTTPP VLDSDGSFFL YSKLTVDKSR WQQGNVFSCS VMHEALHNHY TQKSLSLSPG K (Light chain) DIQMTQSPSS LSASVGDRVT ITCRASQGIR NYLAWYQQKP GKAPKLLIYA ASTLQSGVPS RFSGSGSGTD FTLTISSLQP EDVATYYCQR YNRAPYTFGQ GTKVEIKRTV AAPSVFIFPP SDEQLKSGTA SVVCLLNNFY PREAKVQWKV DNALQSGNSQ ESVTEQDSKD STYSLSSTLT LSKADYEKHK VYACEVTHQG LSSPVTKSFN RGEC (Disulfide bridge: H22-H96, H148-H204, H224-L214, H230-H'230, H233-H'233, H265-H325, H371-H429, H'22-H'96, H'148-H'204, H'224-L'214, H'265-H'325, H'371-H'429, L23-L88, L134-L194, L'23-L'88, L'134-L'194)

Efficacy:
- Anti-inflammatory, Antirheumatic, Anti-TNF-alpha antibody

Diseases:
- Rheumatoid arthritis
- Juvenile idiopathic arthritis
- Psoriatic arthritis
- Ankylosing spondylitis
- Adult Crohn's disease
- Pediatric Crohn's disease
- Ulcerative colitis
- Plaque psoriasis
- Hidradenitis suppurativa

Targets:
- TNF (TNFA, TNFSF2)

Pathways of the targets:
- MAPK signaling pathway (hsa04010)
- Cytokine-cytokine receptor interaction (hsa04060)
- Apoptosis (hsa04210)
- TGF-beta signaling pathway (hsa04350)
- Osteoclast differentiation (hsa04380)
- Antigen processing and presentation (hsa04612)
- Natural killer cell mediated cytotoxicity (hsa04650)
- Inflammatory bowel disease (hsa05321)
- Rheumatoid arthritis (hsa05323)

Class:
- Anti-inflammatory
- DG01985  Disease modifying anti-rheumatic drug (DMARD)
- DG01936  TNF inhibitor

Classification:
- Anatomical Therapeutic Chemical (ATC) classification > L ANTINEOPLASTIC AND IMMUNOMODULATING AGENTS > L04 IMMUNOSUPPRESSANTS > L04A IMMUNOSUPPRESSANTS > L04AB Tumor necrosis factor alpha (TNF-alpha) inhibitors > L04AB04 Adalimumab
- USP drug classification > Immunological Agents > Immunosuppressants > Tumor Necrosis Factor (TNF) Blockers > Adalimumab
- Therapeutic category of drugs in Japan > 3  Agents affecting metabolism > 39  Other agents affecting metabolism > 399  Miscellaneous > 3999  Others
- Drug groups > Anti-inflammatory > DG01985  Disease modifying anti-rheumatic drug (DMARD) > DG01936  TNF inhibitor
- Drug classes > Immunological agent > DG01936  TNF inhibitor
- Drug classes > Antirheumatic agent > DG01985  Disease modifying anti-rheumatic drug (DMARD)
- Target-based classification of drugs > Signaling molecules and receptors > Cytokines > Tumor necrosis factors > TNF (TNFA, TNFSF2)
- New drug approvals in Europe [br08329.html] > European public assessment reports (EPAR) authorised medicine
- New drug approvals in Japan [br08318.html] > Drugs with new active ingredients

Comment:
- Therapeutic category: 3999
- ATC code: L04AB04
- Product: D02597<JP/US>

Cross-references:
- CAS: 331731-18-1
- PubChem: 47205810
- J-GLOBAL: J2.104.916F
